Organism: Homo sapiens

Regulation collected from pathway and interaction resources:
- ADRM1+PSMA1+PSMA2+PSMA3+PSMA4+PSMA5+PSMA6+PSMA7+PSMB1+PSMB2+PSMB3+PSMB4+PSMB5+PSMB6+PSMB7+PSMC1+PSMC2+PSMC3+PSMC4+PSMC5+PSMC6+PSMD1+PSMD11+PSMD12+PSMD13+PSMD14+PSMD2+PSMD3+PSMD4+PSMD6+PSMD7+PSMD8+SEM1 complex inhibits [this complex] [SIGNOR; PMID 15571818]

Target: Q80H93+RPS27A
Identifier: complex of P62979_Q80H93